# SdhR regulon

Organism: Ralstonia solanacearum GMI1000
Source: RegPrecise 3
Regulator type: Transcription factor
Size: 12 genes in 4 operons
Method: comparative genomics reconstruction; positions are relative to the first gene's start codon

Regulated operons:
Operon mdh-citE-prpB2
  Site: TCTTATGTCTTATATAAGACAGAAGA at -296 (score 7.7)
  mdh (RSc1998): Malate dehydrogenase (EC 1.1.1.37)
  citE (RS03567): Citrate lyase beta chain (EC 4.1.3.6)
  prpB2 (RSc2000): 2-methylisocitrate lyase (EC 4.1.3.30)
Operon sdhR-sdhC-sdhD-sdhA-sdhB-COG2938-gltA
  Site: TCTTCTGTCTTATATAAGACATAAGA at -62 (score 7.7)
  sdhR (RS03565): Transcriptional regulator of TCA cycle, GntR family
  sdhC (RSc1996): Succinate dehydrogenase cytochrome b-556 subunit
  sdhD (RSc1995): Succinate dehydrogenase hydrophobic membrane anchor protein
  sdhA (RSc1994): Succinate dehydrogenase flavoprotein subunit (EC 1.3.99.1)
  sdhB (RSc1993): Succinate dehydrogenase iron-sulfur protein (EC 1.3.99.1)
  COG2938 (RS03560): succinate dehydrogenase iron-sulfur subunit
  gltA (RSc1991): Citrate synthase (si) (EC 2.3.3.1)
Operon aceA
  Site: TCTACACTCTTATATAAGACATATGA at -104 (score 6.2)
  aceA (RSc1358): Isocitrate lyase (EC 4.1.3.1)
Operon icd
  Site: TCTTGTGTCTTATATAAGAGTTGCGG at -168 (score 5.5)
  icd (RSc2490): Isocitrate dehydrogenase [NADP] (EC 1.1.1.42)

Biological process: Tricarboxylic acid cycle
Regulator family: GntR/Others
Regulator locus tag: RS03565
Regulog: SdhR - Ralstonia
